6,7-dimethyl-8-ribityllumazine synthase (gene RIBH, UniProt Q89ZW8, HMDBP13888); also called DMRL synthase, LS, Lumazine synthase

Organism: Bacteroides thetaiotaomicron VPI-5482
EC: 2.5.1.78
Specific function: Catalyzes the formation of 6,7-dimethyl-8-ribityllumazine by condensation of 5-amino-6-(D-ribitylamino)uracil with 3,4-dihydroxy-2-butanone 4-phosphate. This is the penultimate step in the biosynthesis of riboflavin.
Domains: DMRL_synthase (PF00885)

Associated metabolites
Lumazine

Pathways
Biosynthesis of cofactors (map01240); Biosynthesis of secondary metabolites (map01110); riboflavin biosynthesis; Riboflavin metabolism (map00740)

Gene Ontology
Biological process: riboflavin biosynthetic process
Cellular component: cytosol; riboflavin synthase complex
Molecular function: 6,7-dimethyl-8-ribityllumazine synthase activity

References
PMID 12663928